Pathway figure: Gonadotropin-mediated steroidogenesis in Leydig cells
Paper: Cross-talk between G Protein-coupled and Epidermal Growth Factor  Receptors Regulates Gonadotropin-mediated Steroidogenesis in Leydig  Cells. Kristen Evaul, et al. J Biol Chem. 2008 Oct 10;283(41):27525-27533. PMC2562062, FIGURE 6
Text mining of the figure suggests these Homo sapiens genes: MMP23B, MAPK12, MMP28, MAPK9, MAPK10, MMP14, STAR, MMP25, MMP13, MAPK8, MMP12, MMP27, MAPK3, MMP11, MMP19, MMP8, MAPK11, MAPK14, PRKAR2B, MMP17, MMP24, MMP10, MMP20, MMP9, MMP1, MAPK1, MAPK13, MMP15, PRKACA, MMP21, MMP7, PRKACB, MMP16, EGFR, LHCGR, PRKAR2A, MMP2, PRKAR1A, MMP3, PRKAR1B, PRKACG

Caption: Model for gonadotropin-mediated steroidogenesis in Leydig cells. Gonadotropin (LH or hCG) activates the LH receptor, leading to a rapid and prolonged increase in cAMP levels and subsequent PKA activity. Early increases in PKA signaling trans-activate the EGFR independent of ligand (left side of figure), leading to activation of the MAPK signaling pathway. By mechanisms that are still not known, MAPK activation leads to phosphorylation and translocation of small levels of existing StAR to the mitochondria, resulting in increased steroidogenesis. Prolonged PKA signaling leads to increased transcription of StAR mRNA, followed by increased StAR protein expression (middle of figure). By 2 h, significant MAPK signaling is no longer occurring nor is it required for StAR phosphorylation and translocation to the mitochondria. Note that LH receptor activation also triggers trans-activation of the EGFR via MMP activation (right side of figure); however, this process is not necessary for steroid production and any time point.
